MNXR178631: THIFIS-RXN.c

Reaction: L-alanine (MNXM1105732) + THIS-COSH-MONOMER (MNXM683604) + AMP (MNXM728294) = THIS-COAMP-MONOMER (MNXM683602) + L-cysteine (MNXM738068)
Not balanced or not checked.

The same reaction in each source database:
- ModelSEED rxn29008 (THIFIS-RXN.c): L-Cysteine + THIS-COAMP-MONOMER = AMP + L-Alanine + THIS-COSH-MONOMER
